# OR2W1
Organism: Homo sapiens
Identifier: Q9Y3N9
Protein name: Olfactory receptor 2W1

Regulation collected from pathway and interaction resources:
- Binding partners, no direction known: APP [HINT, InnateDB; PMID 21244100, 21832049]

Intercellular roles and location: cell surface, extracellular, plasma membrane, plasma membrane transmembrane, receptor, transmembrane